EC 6.3.2.20: indoleacetate--lysine synthetase

Other names: IAA-lysine synthetase; N-(indole-3-acetyl)-L-lysine synthetase
Class: Ligases (EC 6.-.-.-) > Forming carbon-nitrogen bonds (EC 6.3.-.-) > Acid--amino-acid ligases (peptide synthases) (EC 6.3.2.-)
Reaction catalysed:
- (indol-3-yl)acetate + L-lysine + ATP = N(6)-[(indole-3-yl)acetyl]-L-lysine + ADP + phosphate + H(+)
Rhea reactions: (indol-3-yl)acetate + L-lysine + ATP = N(6)-[(indole-3-yl)acetyl]-L-lysine + ADP + phosphate + H(+) (RHEA:14857)

Swiss-Prot proteins (1 in 1 organisms):
- Pseudomonas savastanoi (Pseudomonas syringae pv. savastanoi): iaaL (P18204)
